Type: protein
Organism: Homo sapiens

Curated causal relations that act on it:
1. AKT (protein family: AKT1, AKT2, AKT3) up-regulates [this protein] by phosphorylation at Ser307 (PARNRSAsITNLSLD).
  Evidence (PMID 15546921; Homo sapiens, muscle): Here we report that serine318 on the fyve domain-containing ptdins3p 5-kinase ([this protein]) is a novel substrate for pkb, and show that phosphorylation stimulates the ptdins3p 5-kinase activity of the enzyme.
2. AKT1 (RAC-alpha serine/threonine-protein kinase) up-regulates [this protein] by phosphorylation at Ser307 (PARNRSAsITNLSLD).
  Evidence (PMID 15546921; Homo sapiens, muscle): Here we report that serine318 on the fyve domain-containing ptdins3p 5-kinase ([this protein]) is a novel substrate for pkb, and show that phosphorylation stimulates the ptdins3p 5-kinase activity of the enzyme.
3. AMPK (complex: PRKAB2, PRKAG1, PRKAA2, PRKAA1, PRKAG3, PRKAG2, PRKAB1) up-regulates the activity of [this protein] by phosphorylation at Ser307 (PARNRSAsITNLSLD).
  Evidence (PMID 23905686; in vitro): AMPK phosphorylated [this protein] at Ser307 both in vitro and in intact cells. We propose that [this protein] activity is required for the stimulation of skeletal muscle glucose uptake by contraction/AMPK activation. [this protein] is a new AMPK substrate whose phosphorylation at Ser307 could promote [this protein] translocation to endosomes for PtdIns(3,5)P2 synthesis to facilitate GLUT4 (glucose transporter 4) translocation.
4. SGK3 (Serine/threonine-protein kinase Sgk3) up-regulates the activity of [this protein] by phosphorylation at Ser318 (LSLDRSGsPMVPSYE).
  Evidence (PMID 22470488; Homo sapiens): The Western blot in XREF_FIG demonstrates that SGK3 as well as PKB phosphorylate [this protein] at position S318, thereby indicating that [this protein] could be a physiological target of SGK3. We here identify a novel mechanism involving NMDA receptor triggered, SGK3 dependent stimulation of [this protein] with subsequent formation of PI (3,5) P 2, which modulates RAB11A facilitated vesicle transport to the plasma membrane, leading to an increased abundance of GluA1 receptor subunits in the plasma membrane.

Regulated entity: PIKFYVE
Identifier: Q9Y2I7
Protein name: 1-phosphatidylinositol 3-phosphate 5-kinase